Designed medicarpin biosynthetic pathway in engineered yeast
De novo biosynthesis of medicarpin in metabolically engineered yeast. Wenhui Niu, et al. Biodes Res. 2026 Mar;8(1). PMC13109337, F1

The designed medicarpin biosynthetic pathway in engineered yeast. (a) The designed medicarpin biosynthetic pathway. Glucose is the substrate, and L-Phe, L-Tyr, and malonyl-CoA are synthesized via the native glycolytic pathway and shikimate pathway of Saccharomyces cerevisiae. The designed medicarpin synthetic pathway enables the production of a series of flavonoid and isoflavonoid compounds, including medicarpin. G6P, glucose-6-phosphate; Ru5P, ribulose 5-phosphate; PEP, phosphoenolpyruvate; E4P, erythrose-4-phosphate; DAHP, 3-deoxy-D-arabino-2-heptulosonic acid 7-phosphate; CHA, chorismic acid; PPA, prephenate; PPY, phenylpyruvate; HPP, para-hydroxy-phenylpyruvate; L-Phe, L-phenylalanine; L-Tyr, L-tyrosine; CA, cinnamic acid; p-HCA, p-coumaric acid; Pyr, pyruvate; AcP, acetyl-phosphate; ARO1, pentafunctional aromatic protein; ARO2, chorismate synthase; ARO3, DAHP synthase; ARO4, DAHP synthase; ARO7, chorismate mutase; PHA2, prephenate dehydratase; PDH1, L-tyrosine prephenate dehydrogenase; PAL, phenylalanine ammonia lyase; TAL, tyrosine ammonia lyase; C4H, cinnamate 4-hydroxylase; ATR2, cytochrome P450 reductase; CYB5, cytochrome B5; Xfpk, phosphoketolase; Pta, phosphotransacetylase; 4CL, 4-coumaroyl coenzyme A ligase; ACC1, acetyl coenzyme A carboxylase 1; CHS, chalcone synthase; CHR, chalcone reductase; CHI, chalcone isomerase; HID, 2-hydroxyisoflavone dehydratase; 2-HIS, 2-hydroxyisoflavone synthase; CPR, cytochrome P450 reductase; I4′OMT, isoflavone 4′-O-methoxy transferase; I2′H, isoflavone 2′-hydroxylase; IFR, isoflavone reductase; VR, vestitone reductase; PTS, pterocarpan synthase. (b) The construction of yeast strains for medicarpin production
